Text mining of the figure suggests these Homo sapiens genes: GLC1P, G6PD, GNE, OGT

Caption: Outline of UDP-GlcNAc synthetic pathways. UDP-GlcNAc is synthesized by three glucose metabolic pathways, such as the pentose phosphate pathway and subsequent nucleotide synthesis, hexosamine biosynthetic pathway, and glycolysis, supplying UTP, glcosamine and acetyl group, respectively. GLUT, Glucose transporter; Glc, glucose; P, phosphate; R, ribose; CTP, cytidine triphosphate; GTP, guanosine triphosphate; UTP, uridine triphosphate; GnT, N-acetylglucosaminyltransferase; OGT, O-linked GnT; Fruc, fructose; GlcN, glucosamine; GlcNAc, N-acetylglucosamine; CoA, coenzyme A; ManNAc, N-acetylmannose; NeuAc, N-acetylneuraminic acid; G6PD, glucose-6-phosphate dyhydrogenase; GFAT, glutamine-Fruc-6-P amidotransferase; GNA, Glc-6-P N-acetyltransferase; UAP, UDP-GlcNAc pyrophosphorylase; PFK, phosphofructokinase; GNE, UDP-GlcNAc 2-epimerase/ManNAc kinase.
Paper: Hypoxic regulation of glycosylation via the N-acetylglucosamine cycle. Ken Shirato, et al. J Clin Biochem Nutr. 2011 Jan;48(1):20-25. PMC3022058, F1
Pathway figure: Outline of UDP-GlcNAc synthetic pathways
